Relations of Homo sapiens HCLS1 in PhosphoSitePlus, through Pathway Commons

HCLS1 has its phosphorylation controlled by CSNK2A1 [PMID 10806407]; LYN [PMID 7682714, 9104825, 9550384, 10066823, 15795233, 20562096 and 4 more]; SYK [PMID 9104825, 9550384, 15166239, 15795233, 16782030, 18587398 and 3 more].